3q29 copy number variation syndrome
Organism: Homo sapiens. WikiPathways WP4906.
Classified as: chromosomal duplication syndrome; disease of mental health; chromosome 3q29 microduplication syndrome; chromosomal deletion syndrome; chromosomal disease; chromosome 3q29 microdeletion syndrome; disease pathway

3q29 copy number variation (duplication or deletion) is a rare genetic condition that results in a variety of psychiatric problems. The genes on the red DNA strand represents the deleted, or duplicated, region. The downstream effects and interaction partners of the different genes are shown according to available knowledge. The breakpoints (chr3:195,788,299 – 197,033,296, GRCh37/hg19) are defined as given in Cox and Butler	PMID: 25714563.

Interactions:
- UBXN7 binds HIF1A (PMID 22537386, 18775313)
- TCTEX1D2 (DYNLT2B) binds Proposed model of IFT dynein composition (2xDYNC2H1:WDR60 (DYNC2I1):2xDYNC2LI1:WDR34 (DYNC2I2):2xTCTEX1D2 (DYNLT2B):DYNLT1:DYNLT3:DYNLRB1:DYNLRB2:DYNLL1:DYNLL2 complex) (PMID 26044572)
- SLC51A binds SLC51B:SLC51A complex (PMID 20538072)
- CTP4− is converted to Diphosphate(3−) (catalysed by PCYT1A; Rhea 18997; PMID 9692923, 12718547)
- CTP4− is converted to CDP-choline(1−) (catalysed by PCYT1A; Rhea 18997; PMID 9692923, 12718547)
- Choline phosphate(1−) is converted to Diphosphate(3−) (catalysed by PCYT1A; Rhea 18997; PMID 9692923, 12718547)
- Choline phosphate(1−) is converted to CDP-choline(1−) (catalysed by PCYT1A; Rhea 18997; PMID 9692923, 12718547)
- Fe²⁺ binds TF (stimulated by HFE; PMID 11027676)
- TF binds TFRC (PMID 11027676)
- TFRC binds TF (PMID 11027676)
- TFRC binds HFE (PMID 9465039, 11027676)
- HFE stimulates HAMP (PMID 16848710)
- SLC40A1 is converted to degradation (catalysed by HAMP; PMID 16848710)
- (Taurocholic acid, Digoxin, Prostaglandin E2, Estrone sulfate) binds SLC51B:SLC51A complex (PMID 12719432, 15563450)
- L-cysteine residue of a protein is converted to S-palmitoyl-L-cysteine residue of a protein (catalysed by ZDHHC19; PMID 20074548)
- palmitoyl-CoA(4−) is converted to CoA (catalysed by ZDHHC19; PMID 20074548)
- FRAX1036 inhibits PAK2 (PMID 25902869, 23960073)
- DLG1 modifies GRIA1 (PMID 9677374)
- FBXO45 binds MYCBP2:FBXO45 complex (PMID 31285543)
- MYCBP2:FBXO45 complex stimulates FBXW7 (PMID 31285543)
- NRROS stimulates TGFB1 (PMID 29909984)
- PIGX binds Glycosylphosphatidylinositol- mannosyltransferase 1 (PIGM:PIGX complex) (PMID 15635094)
- Glycosylphosphatidylinositol- mannosyltransferase 1 (PIGM:PIGX complex) leads to [Post-translational modification: synthesis of GPI-anchored proteins] (PMID 15635094)
- CEP19 binds FGFR1OP (CEP43) (PMID 28625565, 28428259, 28659385)
- CEP19 binds RABL2B (PMID 28625565, 28428259)
- CEP19 binds CEP350 (PMID 28659385)
- CEP19 leads to [Genes related to primary cilium development]
- NCBP2 binds Nuclear cap-binding complex:NCBP1:NCBP2 complex (PMID 11545740)
- PIGZ leads to [Post-translational modification: synthesis of GPI-anchored proteins] (PMID 15208306)
- MELTF binds Fe²⁺ (PMID 7556058)
- RNF168 binds UBE2N (PMID 19203578)
- RNF168 binds U (H2B (H2BC21):RNF168:RNF8 complex) (PMID 23532176)
- U (H2B (H2BC21):RNF168:RNF8 complex) leads to [ATM signaling network]
- SMCO1 binds FNDC8 (IntAct EBI-23405860; PMID 32296183)
- FNDC8 binds PIK3R3 (IntAct EBI-24039109)
- FNDC8 binds MCRS1 (IntAct EBI-23791541)
- FNDC8 binds ZNF76 (IntAct EBI-23501218)
- FNDC8 binds MAD2L1BP (IntAct EBI-25261866)
- WDR53 -- unknown function
- BRINP1 is converted to BRINP1 (catalysed by SENP5; PMID 25406032)
- BRINP1 inhibits SIRT1 (PMID 18235501, 18235502)
- NF2 is converted to NF2 (catalysed by PAK2; PMID 15378014)
- JUN is converted to JUN (catalysed by PAK2; PMID 21177766)
- CASP7 is converted to CASP7 (catalysed by PAK2; PMID 21555521)
- PXN is converted to PXN (catalysed by PAK2; PMID 23317503)
- PXN stimulates ADAM10 (PMID 23317503)
- STAT5A is converted to STAT5A (catalysed by PAK2; PMID 24263804)
- STAT5B is converted to STAT5B (catalysed by PAK2; PMID 24263804)
- MYC is converted to MYC (catalysed by PAK2; PMID 14749374, 25586960)
- L-serine residue is converted to O-phospho-L-serine(2−) residue (catalysed by PAK2; Rhea 17989; PMID 1718748, 1851997)

Also drawn, without a connecting line: RNU6-1279P; RN7SL434P; RN7SL738P; RNU6-910P; TM4SF19-TCTEX1D2 RNA; TM4SF19-AS1 RNA; TNK2-AS1 RNA; RNU2-11P; SDHAP1; RNU7-18P; LINC00885 RNA; MELTF-AS1 RNA; hsa-mir-4797 (MIR4797); DLG1-AS1 RNA; UBXN7-AS1 RNA; RPS29P3; LINC01063 RNA; RNU6-646P; RNU4-89P; RNU6-42P; NCBP2-AS1 RNA; NCBP2AS2 RNA; RPSAP69

Genes and proteins (85): MYC, UBXN7, RABL2B, RN7SL738P, RNU6-646P, UBE2N, PXN, TGFB1, RNU6-42P, NCBP2AS2, SDHAP1, JUN, CEP43, SMCO1, NCBP2-AS1, CEP19, DLG1, RNU6-910P, HFE, DLG1-AS1, RPS29P3, MIR4797, MYCBP2, FBXW7, CEP350, PIGM, SLC51A, DYNC2H1, NCBP2, RNU4-89P, ADAM10, CASP7, NF2, NCBP1, RN7SL434P, SLC51B, RNU7-18P, PIK3R3, ZDHHC19, MAD2L1BP, MELTF, PCYT1A, STAT5B, LINC00885, DYNC2I1, PIGZ, FNDC8, DYNLT2B, TM4SF19, MCRS1, UBXN7-AS1, TF, DYNC2LI1, RPSAP69, TM4SF19-AS1, TNK2-AS1, RNU2-11P, MELTF-AS1, LINC01063, SIRT1, RNU6-1279P, SLC40A1, BRINP1, PAK2, STAT5A, HAMP, GRIA1, RNF168, FBXO45, WDR53, HIF1A, ZNF76, TFRC, DYNC2I2, SENP5, NRROS, DYNLT1, PIGX, DYNLT3, DYNLRB1, DYNLRB2, DYNLL1, DYNLL2, H2BC21, RNF8

Metabolites: L-cysteine residue of a protein (ChEBI 29950), Choline phosphate(1−) (ChEBI 295975), S-palmitoyl-L-cysteine residue of a protein (CHEBI:74151), CoA (CHEBI:57287), O-phospho-L-serine(2−) residue (ChEBI 83421), Fe²⁺ (CHEBI:29033), FRAX1036 (PubChem-compound 71557891), Diphosphate(3−) (ChEBI 33019), Taurocholic acid (PubChem-compound 6675), CDP-choline(1−) (ChEBI 58779), palmitoyl-CoA(4−) (ChEBI 57379), L-serine residue (CHEBI:29999), Digoxin (PubChem-compound 2724385), Prostaglandin E2 (PubChem-compound 5280360), Estrone sulfate (PubChem-compound 3001028), CTP4− (ChEBI 37563)

Linked pathways: Genes related to primary cilium development; Post-translational modification: synthesis of GPI-anchored proteins; ATM signaling network
Diagram labels: Legend; RNA gene; Pseudogene; Phosphorylated state; Ubiquitinated state; Controls phosphatidylcholine synthesis; SUMOylated state; Regulation of Iron uptake; Bile acid transport and uptaka; Palmitoylation; phosphorylation targets; Iron uptake; specific and selective stimulation of TGFb1 in microglia; centriole organization; transcriptional silencing
Notes on components:
- SLC51A: OSTA, OSTalpha
- Nuclear cap-binding complex: Complex Database (EMBL)
- SLC51B: OSTB, OSTbeta
- ZDHHC19: Palmitoyltransferase
References:
- Huang Z et al. (2004) Negative control of the Myc protein by the stress-responsive kinase Pak2. Mol Cell Biol. PMID 14749374
- Mazza C et al. (2001) Crystal structure of the human nuclear cap binding complex. Mol Cell. PMID 11545740
- Nemeth E et al. (2006) Regulation of iron metabolism by hepcidin. Annu Rev Nutr. PMID 16848710
- Kanie T et al. (2017) The CEP19-RABL2 GTPase Complex Binds IFT-B to Initiate Intraflagellar Transport at the Ciliary Base. Dev Cell. PMID 28625565
- Rong R et al. (2004) Serine 518 phosphorylation modulates merlin intramolecular association and binding to critical effectors important for NF2 growth suppression. Oncogene. PMID 15378014
- Baumgart F et al. (2010) Palmitoylation of R-Ras by human DHHC19, a palmitoyl transferase with a CaaX box. Biochim Biophys Acta. PMID 20074548
- Dawson PA et al. (2005) The heteromeric organic solute transporter alpha-beta, Ostalpha-Ostbeta, is an ileal basolateral bile acid transporter. J Biol Chem. PMID 15563450
- Stracker TH et al. (2013) The ATM signaling network in development and disease. Front Genet. PMID 23532176
- Mojarad BA et al. (2017) CEP19 cooperates with FOP and CEP350 to drive early steps in the ciliogenesis programme. Open Biol. PMID 28659385
- Zhao W et al. (2008) Negative regulation of the deacetylase SIRT1 by DBC1. Nature. PMID 18235502
- Linseman DA et al. (2001) Stimulation of M3 muscarinic receptors induces phosphorylation of the Cdc42 effector activated Cdc42Hs-associated kinase-1 via a Fyn tyrosine kinase signaling pathway. J Biol Chem. PMID 11087735
- Lee JH et al. (2013) HIV Nef, paxillin, and Pak1/2 regulate activation and secretion of TACE/ADAM10 proteases. Mol Cell. PMID 23317503
- Kim JE et al. (2008) DBC1 is a negative regulator of SIRT1. Nature. PMID 18235501
- Taron BW et al. (2004) Human Smp3p adds a fourth mannose to yeast and human glycosylphosphatidylinositol precursors in vivo. J Biol Chem. PMID 15208306
- Christensen SM et al. (2019) Host and parasite responses in human diffuse cutaneous leishmaniasis caused by L. amazonensis. PLoS Negl Trop Dis. PMID 30845223
- Mahajan NP et al. (2005) Activated tyrosine kinase Ack1 promotes prostate tumorigenesis: role of Ack1 in polyubiquitination of tumor suppressor Wwox. Cancer Res. PMID 16288044
- West AP Jr et al. (2000) Comparison of the interactions of transferrin receptor and transferrin receptor 2 with transferrin and the hereditary hemochromatosis protein HFE. J Biol Chem. PMID 11027676
- Licciulli S et al. (2013) FRAX597, a small molecule inhibitor of the p21-activated kinases, inhibits tumorigenesis of neurofibromatosis type 2 (NF2)-associated Schwannomas. J Biol Chem. PMID 23960073
- Richter KT et al. (2020) FBXO45-MYCBP2 regulates mitotic cell fate by targeting FBXW7 for degradation. Cell Death Differ. PMID 31285543
- Park JH et al. (2014) Modification of DBC1 by SUMO2/3 is crucial for p53-mediated apoptosis in response to DNA damage. Nat Commun. PMID 25406032
- Feder JN et al. (1998) The hemochromatosis gene product complexes with the transferrin receptor and lowers its affinity for ligand binding. Proc Natl Acad Sci U S A. PMID 9465039
- Alexandru G et al. (2008) UBXD7 binds multiple ubiquitin ligases and implicates p97 in HIF1alpha turnover. Cell. PMID 18775313
- Coffer PJ et al. (1991) Molecular cloning and characterisation of a novel putative protein-serine kinase related to the cAMP-dependent and protein kinase C families. Eur J Biochem. PMID 1718748
- Schmidts M et al. (2015) TCTEX1D2 mutations underlie Jeune asphyxiating thoracic dystrophy with impaired retrograde intraflagellar transport. Nat Commun. PMID 26044572
- Jones PF et al. (1991) Molecular cloning and identification of a serine/threonine protein kinase of the second-messenger subfamily. Proc Natl Acad Sci U S A. PMID 1851997
- Zeng Y et al. (2015) Pak2 regulates hematopoietic progenitor cell proliferation, survival, and differentiation. Stem Cells. PMID 25586960
- Luck K et al. (2020) A reference map of the human binary protein interactome. Nature. PMID 32296183
- Bandau S et al. (2012) UBXN7 docks on neddylated cullin complexes using its UIM motif and causes HIF1α accumulation. BMC Biol. PMID 22537386
- Seward DJ et al. (2003) Functional complementation between a novel mammalian polygenic transport complex and an evolutionarily ancient organic solute transporter, OSTalpha-OSTbeta. J Biol Chem. PMID 12719432
- Carraway KL et al. (2002) Muc4/sialomucin complex, the intramembrane ErbB2 ligand, in cancer and epithelia: to protect and to survive. Prog Nucleic Acid Res Mol Biol. PMID 12102554
- Stewart GS et al. (2009) The RIDDLE syndrome protein mediates a ubiquitin-dependent signaling cascade at sites of DNA damage. Cell. PMID 19203578
- Nishijima Y et al. (2017) RABL2 interacts with the intraflagellar transport-B complex and CEP19 and participates in ciliary assembly. Mol Biol Cell. PMID 28428259
- Berger A et al. (2014) PAK-dependent STAT5 serine phosphorylation is required for BCR-ABL-induced leukemogenesis. Leukemia. PMID 24263804
- Ong CC et al. (2015) Small molecule inhibition of group I p21-activated kinases in breast cancer induces apoptosis and potentiates the activity of microtubule stabilizing agents. Breast Cancer Res. PMID 25902869
- Leonard AS et al. (1998) SAP97 is associated with the alpha-amino-3-hydroxy-5-methylisoxazole-4-propionic acid receptor GluR1 subunit. J Biol Chem. PMID 9677374
- Kato-Stankiewicz J et al. (2001) Epidermal growth factor stimulation of the ACK1/Dbl pathway in a Cdc42 and Grb2-dependent manner. Biochem Biophys Res Commun. PMID 11394904
- Mahajan K et al. (2010) Ack1 mediated AKT/PKB tyrosine 176 phosphorylation regulates its activation. PLoS One. PMID 20333297
- Ashida H et al. (2005) Mammalian PIG-X and yeast Pbn1p are the essential components of glycosylphosphatidylinositol-mannosyltransferase I. Mol Biol Cell. PMID 15635094
- Helmink BA et al. (2003) Identification of lysine 122 and arginine 196 as important functional residues of rat CTP:phosphocholine cytidylyltransferase alpha. Biochemistry. PMID 12718547
- Veitch DP et al. (1998) The role of histidine residues in the HXGH site of CTP:phosphocholine cytidylyltransferase in CTP binding and catalysis. Eur J Biochem. PMID 9692923
- Qin Y et al. (2018) A Milieu Molecule for TGF-β Required for Microglia Function in the Nervous System. Cell. PMID 29909984
- Mahajan NP et al. (2007) Activated Cdc42-associated kinase Ack1 promotes prostate cancer progression via androgen receptor tyrosine phosphorylation. Proc Natl Acad Sci U S A. PMID 17494760
- Satoh T et al. (1996) Tyrosine phosphorylation of ACK in response to temperature shift-down, hyperosmotic shock, and epidermal growth factor stimulation. FEBS Lett. PMID 8647288
- Kennard ML et al. (1995) A novel iron uptake mechanism mediated by GPI-anchored human p97. EMBO J. PMID 7556058
- Li X et al. (2011) Phosphorylation of caspase-7 by p21-activated protein kinase (PAK) 2 inhibits chemotherapeutic drug-induced apoptosis of breast cancer cell lines. J Biol Chem. PMID 21555521
- Mahajan K et al. (2012) Ack1-mediated androgen receptor phosphorylation modulates radiation resistance in castration-resistant prostate cancer. J Biol Chem. PMID 22566699
- Li T et al. (2011) P21-activated protein kinase (PAK2)-mediated c-Jun phosphorylation at 5 threonine sites promotes cell transformation. Carcinogenesis. PMID 21177766
- Dawson PA et al. (2010) Getting the mOST from OST: Role of organic solute transporter, OSTalpha-OSTbeta, in bile acid and steroid metabolism. Biochim Biophys Acta. PMID 20538072